Glycerophospholipid metabolism in Homo sapiens (Human)

Class: Membrane lipid metabolism

Member: Dihydroxyacetone phosphate acyltransferase, gene GNPAT, UniProt O15228, EC 2.3.1.42
  dihydroxyacetone phosphate + an acyl-CoA => a 1-acylglycerone 3-phosphate + CoA [RHEA:17657] PMID:10395968, PMID:11152660, PMID:15687349
  dihydroxyacetone phosphate + hexadecanoyl-CoA => 1-hexadecanoylglycerone 3-phosphate + CoA [RHEA:40715] PMID:10395968, PMID:11152660, PMID:15687349
  Location: Peroxisome membrane; Peripheral membrane protein; Matrix side
  Evidence for the pathway: experimental (PMID:11152660, PMID:15687349)
Member: Cytosolic phospholipase A2, gene PLA2G4A, UniProt P47712, EC 3.1.1.4, 3.1.1.5
  a 1,2-diacyl-sn-glycero-3-phosphocholine + H2O => a 1-acyl-sn-glycero-3-phosphocholine + a fatty acid + H(+) [RHEA:15801] PMID:10358058, PMID:12672805, PMID:14709560, PMID:16617059, PMID:17472963, PMID:18451993, PMID:7794891, PMID:8619991, PMID:8702602
  a 1-O-alkyl-2-acyl-sn-glycero-3-phosphocholine + H2O => a 1-O-alkyl-sn-glycero-3-phosphocholine + a fatty acid + H(+) [RHEA:36231] PMID:10358058, PMID:7794891
  a 1-acyl-sn-glycero-3-phosphocholine + H2O => sn-glycerol 3-phosphocholine + a fatty acid + H(+) [RHEA:15177] PMID:12672805, PMID:16617059
  1-hexadecanoyl-2-(5Z,8Z,11Z,14Z-eicosatetraenoyl)-sn-glycero-3-phosphocholine + H2O => 1-hexadecanoyl-sn-glycero-3-phosphocholine + (5Z,8Z,11Z,14Z)-eicosatetraenoate + H(+) [RHEA:40427] PMID:10358058, PMID:12672805, PMID:14709560, PMID:16617059, PMID:17472963, PMID:7794891
  1,2-di-(5Z,8Z,11Z,14Z-eicosatetraenoyl)-sn-glycero-3-phosphocholine + H2O => 1-(5Z,8Z,11Z,14Z-eicosatetraenoyl)-sn-glycero-3-phosphocholine + (5Z,8Z,11Z,14Z)-eicosatetraenoate + H(+) [RHEA:41075] PMID:7794891
  1-octadecanoyl-2-(5Z,8Z,11Z,14Z-eicosatetraenoyl)-sn-glycero-3-phosphocholine + H2O => 1-octadecanoyl-sn-glycero-3-phosphocholine + (5Z,8Z,11Z,14Z)-eicosatetraenoate + H(+) [RHEA:40519] PMID:18451993, PMID:7794891, PMID:9425121
  1-hexadecanoyl-2-(9Z,12Z-octadecadienoyl)-sn-glycero-3-phosphocholine + H2O => (9Z,12Z)-octadecadienoate + 1-hexadecanoyl-sn-glycero-3-phosphocholine + H(+) [RHEA:40811] PMID:14709560
  1-octadecanoyl-2-(9Z,12Z,15Z-octadecatrienoyl)-sn-glycero-3-phosphocholine + H2O => (9Z,12Z,15Z)-octadecatrienoate + 1-octadecanoyl-sn-glycero-3-phosphocholine + H(+) [RHEA:41307] PMID:7794891
  1-(5Z,8Z,11Z,14Z-eicosatetraenoyl)-2-hexadecanoyl-sn-glycero-3-phosphocholine + H2O => 1-(5Z,8Z,11Z,14Z-eicosatetraenoyl)-sn-glycero-3-phosphocholine + hexadecanoate + H(+) [RHEA:41071] PMID:7794891
  1-O-hexadecyl-2-(5Z,8Z,11Z,14Z)-eicosatetraenoyl-sn-glycero-3-phosphocholine + H2O => 1-O-hexadecyl-sn-glycero-3-phosphocholine + (5Z,8Z,11Z,14Z)-eicosatetraenoate + H(+) [RHEA:41067] PMID:10358058, PMID:7794891
  1,2-di-(9Z-octadecenoyl)-sn-glycero-3-phospho-(1'-sn-glycerol) + H2O => 1-(9Z-octadecenoyl)-sn-glycero-3-phospho-(1'-sn-glycerol) + (9Z)-octadecenoate + H(+) [RHEA:41123] PMID:9425121
  1-octadecanoyl-2-(5Z,8Z,11Z,14Z-eicosatetraenoyl)-sn-glycero-3-phosphate + H2O => 1-octadecanoyl-sn-glycero-3-phosphate + (5Z,8Z,11Z,14Z)-eicosatetraenoate + H(+) [RHEA:40451] PMID:9425121
  1-hexadecanoyl-sn-glycero-3-phosphocholine + H2O => sn-glycerol 3-phosphocholine + hexadecanoate + H(+) [RHEA:40435] PMID:12672805, PMID:16617059
  2-(prostaglandin E2)-sn-glycero-3-phosphoethanolamine + H2O => sn-glycero-3-phosphoethanolamine + prostaglandin E2 + H(+) [RHEA:53704] PMID:27642067
  2-[(15S)-hydroxy-(5Z,8Z,11Z,13E)-eicosatetraenoyl]-sn-glycero-3-phosphocholine + H2O => (15S)-hydroxy-(5Z,8Z,11Z,13E)-eicosatetraenoate + sn-glycerol 3-phosphocholine + H(+) [RHEA:53700] PMID:27642067
  2-[(15R)-hydroxy-(5Z,8Z,11Z,13E)-eicosatetraenoyl]-sn-glycero-3-phosphocholine + H2O => (15R)-hydroxy-(5Z,8Z,11Z,13E)-eicosatetraenoate + sn-glycerol 3-phosphocholine + H(+) [RHEA:53696] PMID:27642067
  2-(prostaglandin E2)-sn-glycero-3-phosphocholine + H2O => prostaglandin E2 + sn-glycerol 3-phosphocholine + H(+) [RHEA:53692] PMID:27642067
  2-[(11R)-hydroxy-(5Z,8Z,12E,14Z)-eicosatetraenoyl]-sn-glycero-3-phosphocholine + H2O => (11R)-hydroxy-(5Z,8Z,12E,14Z)-eicosatetraenoate + sn-glycerol 3-phosphocholine + H(+) [RHEA:53688] PMID:27642067
  1-(5Z,8Z,11Z,14Z-eicosatetraenoyl)-2-O-hexadecyl-sn-glycero-3-phosphocholine + H2O => 2-O-hexadecyl-sn-glycero-3-phosphocholine + (5Z,8Z,11Z,14Z)-eicosatetraenoate + H(+) [RHEA:41271] PMID:7794891
  1-octadecanoyl-2-(5Z,8Z,11Z,14Z-eicosatetraenoyl)-sn-glycero-3-phosphocholine + glycerol => 1-(5Z,8Z,11Z,14Z-eicosatetraenoyl)-glycerol + 1-octadecanoyl-sn-glycero-3-phosphocholine [RHEA:41099] PMID:7794891
  1-octadecanoyl-2-(9Z,12Z,15Z-octadecatrienoyl)-sn-glycero-3-phosphocholine + glycerol => 1-(9Z,12Z,15Z-octadecatrienoyl)-glycerol + 1-octadecanoyl-sn-glycero-3-phosphocholine [RHEA:41087] PMID:7794891
  Regulation: Activated by cytosolic calcium, which is necessary for binding to membrane lipids (PubMed:12672805). Activated by phosphorylation in response to mitogenic stimuli (PubMed:8381049). Activated by ceramide-1-phosphate. Binding (via C2 domain) to ceramide-1-phosphate increases the affinity for membrane lipids (PubMed:17472963). Can be activated by phosphoinositides in the absence of calcium (PubMed:12672805). Inhibited by ANXA5 in a calcium- and substrate-dependent way (PubMed:9425121).
  Location: Cytoplasm. Golgi apparatus membrane. Nucleus envelope
  Function: Has primarily calcium-dependent phospholipase and lysophospholipase activities, with a major role in membrane lipid remodeling and biosynthesis of lipid mediators of the inflammatory response (PubMed:10358058, PubMed:14709560, PubMed:16617059, PubMed:17472963, PubMed:18451993, PubMed:27642067, PubMed:7794891, PubMed:8619991, PubMed:8702602, PubMed:9425121). Plays an important role in embryo implantation and parturition through its ability to trigger prostanoid production (By similarity). Preferentially hydrolyzes the ester bond of the fatty acyl group attached at sn-2 position of phospholipids (phospholipase A2 activity) (PubMed:10358058, PubMed:17472963, PubMed:18451993, PubMed:7794891, PubMed:8619991, PubMed:9425121). Selectively hydrolyzes sn-2 arachidonoyl group from membrane phospholipids, providing the precursor for eicosanoid biosynthesis via the cyclooxygenase pathway (PubMed:10358058, PubMed:17472963, PubMed:18451993, PubMed:7794891, PubMed:9425121). In an alternative pathway of eicosanoid biosynthesis, hydrolyzes sn-2 fatty acyl chain of eicosanoid lysophospholipids to release free bioactive eicosanoids (PubMed:27642067). Hydrolyzes the ester bond of the fatty acyl group attached at sn-1 position of phospholipids (phospholipase A1 activity) only if an ether linkage rather than an ester linkage is present at the sn-2 position. This hydrolysis is not stereospecific (PubMed:7794891). Has calcium-independent phospholipase A2 and lysophospholipase activities in the presence of phosphoinositides (PubMed:12672805). Has O-acyltransferase activity. Catalyzes the transfer of fatty acyl chains from phospholipids to a primary hydroxyl group of glycerol (sn-1 or sn-3), potentially contributing to monoacylglycerol synthesis (PubMed:7794891).
  Evidence for the pathway: by similarity
